MNXR119781: sn-1 stearoyl-lipid 9-desaturase

Reaction: a 1-(9Z-octadecenoyl)-2-acyl-sn-glycero-3-phosphate (MNXM147914) + 2 an oxidized ferredoxin [iron-sulfur] cluster (MNXM178) + 2 H2O (WATER) = a 1-stearoyl 2-acyl-sn-glycerol 3-phosphate (MNXM147915) + 2 a reduced ferredoxin [iron-sulfur] cluster (MNXM169) + O2 (MNXM735438)
Not balanced or not checked.
Compounds:
- a 1-(9Z-octadecenoyl)-2-acyl-sn-glycero-3-phosphate (MNXM147914; chebi:145397), C22H38O8P*, charge -2, SMILES [*]C(=O)O[C@H](COC(=O)CCCCCCC/C=C\CCCCCCCC)COP(=O)([O-])[O-]
- an oxidized ferredoxin [iron-sulfur] cluster (MNXM178; metacycM:Oxidized-ferredoxins), Fe2S2*8, charge 2, SMILES [*][*][Fe+3]1([*][*])[S-2][Fe+3]([*][*])([*][*])[S-2]1
- H2O (WATER; mnx:WATER), H2O, charge 0, SMILES [H]O[H]
- a 1-stearoyl 2-acyl-sn-glycerol 3-phosphate (MNXM147915; metacycM:1-Stearoyl-L-Phosphatidate), C22H40O8P*, charge -2, SMILES [*]C(=O)O[C@H](COC(=O)CCCCCCCCCCCCCCCCC)COP(=O)([O-])[O-]
- a reduced ferredoxin [iron-sulfur] cluster (MNXM169; metacycM:Reduced-ferredoxins), Fe2S2*8, charge 1, SMILES [*][*][Fe+2]1([*][*])[S-2][Fe+3]([*][*])([*][*])[S-2]1
- O2 (MNXM735438; chebi:15379), O2, charge 0, SMILES O=O
EC numbers: 1.14.19.28 (sn-1 stearoyl-lipid 9-desaturase)

The same reaction in each source database:
- MetaCyc RXN-16023: a 1-stearoyl 2-acyl-sn-glycerol 3-phosphate + 2 a reduced ferredoxin [iron-sulfur] cluster + dioxygen + 2 H+ => a 1-oleoyl 2-acyl-sn-glycerol 3-phosphate + 2 an oxidized ferredoxin [iron-sulfur] cluster + 2 H2O
